6-hydroxy-N-methylmyosmine (cpd24162) in ModelSEED biochemistry

formula C10H12N2O, charge 0, mass 176.0; SMILES CN1CCC=C1c1ccc(=O)[nH]c1; InChIKey LWGKCPAYDQWMMS-UHFFFAOYSA-N

Synonyms: 1-methyl-5-(6-oxo-1,6-dihydropyridin-3-yl)-2,3-dihydro-1H-pyrrol-1-ium; 5-(N-methyl-4,5-dihydro-1H-pyrrol-2-yl)pyridin-2-ol

MetaCyc CPD-14077; ChEBI 87164

Formed in:
- O2 + (R)-6-Hydroxynicotine <=> H2O2 + H+ + 6-hydroxy-N-methylmyosmine (rxn45301)
- O2 + (S)-6-Hydroxynicotine <=> H2O2 + H+ + 6-hydroxy-N-methylmyosmine (rxn47220)
Consumed in:
- H2O + H+ + 6-hydroxy-N-methylmyosmine => 6-Hydroxypseudooxynicotine (rxn43559)